# Nigakilactone K
KEGG compound C17033

Properties:
* Formula: C22H30O7
* Exact mass: 406.1992
* Mol weight: 406.47

Classification:
* Phytochemical compounds > Terpenoids > Triterpenoids (C30) > Dammarenes

Cross-references:
* PubChem: 96023512
* ChEBI: 80875
* J-GLOBAL: J34.265C
